MNXR131375: flavin-containing monooxygenase

Reaction: methyl p-tolyl sulfide + H(+) + O2 + NADPH = Methyl 4-tolyl sulfoxide + NADP(+) + H2O
Mass and charge balanced.
Compounds:
- methyl p-tolyl sulfide (MNXM14774; chebi:134483), C8H10S, charge 0, SMILES CSC1=CC=C(C)C=C1
- H(+) (MNXM1; mnx:PROTON), H, charge 1, SMILES [H+]
- O2 (MNXM735438; chebi:15379), O2, charge 0, SMILES O=O
- NADPH (MNXM738702; chebi:57783), C21H26N7O17P3, charge -4, SMILES NC(=O)C1=CN([C@@H]2O[C@H](COP(=O)([O-])OP(=O)([O-])OC[C@H]3O[C@@H](N4C=NC5=C4N=CN=C5N)[C@H](OP(=O)([O-])[O-])[C@@H]3O)[C@@H](O)[C@H]2O)C=CC1
- Methyl 4-tolyl sulfoxide (MNXM168335; sabiorkM:27484), C8H10OS, charge 0, SMILES CC1=CC=C(S(C)=O)C=C1
- NADP(+) (MNXM5; chebi:58349), C21H25N7O17P3, charge -3, SMILES NC(=O)C1=CC=C[N+]([C@@H]2O[C@H](COP(=O)([O-])OP(=O)([O-])OC[C@H]3O[C@@H](N4C=NC5=C4N=CN=C5N)[C@H](OP(=O)([O-])[O-])[C@@H]3O)[C@@H](O)[C@H]2O)=C1
- H2O (WATER; mnx:WATER), H2O, charge 0, SMILES [H]O[H]
EC numbers: 1.14.13.8 (flavin-containing monooxygenase); 1.14.13.84 (4-hydroxyacetophenone monooxygenase)

The same reaction in each source database:
- SABIO-RK 12496: NADPH + O2 + Methyl 4-tolyl sulfide = H2O + NADP+ + Methyl 4-tolyl sulfoxide
